Equation: guanosine 3'-diphosphate 5'-triphosphate + H2O = guanosine 3',5'-bis(diphosphate) + phosphate + H(+)
Left side:
- guanosine 3'-diphosphate 5'-triphosphate [guanosine 3'-diphosphate 5'-triphosphate hexaanion]: CHEBI:142410; formula C10H12N5O20P5, charge -6; SMILES Nc1nc2c(ncn2[C@@H]2O[C@H](COP(=O)([O-])OP(=O)([O-])OP(=O)([O-])[O-])[C@@H](OP(=O)([O-])OP(=O)([O-])O)[C@H]2O)c(=O)[nH]1
- H2O [water]: CHEBI:15377; formula H2O, charge 0; SMILES O
Right side:
- guanosine 3',5'-bis(diphosphate) [guanosine 3',5'-bis(diphosphate)(5−)]: CHEBI:77828; formula C10H12N5O17P4, charge -5; SMILES Nc1nc2c(ncn2[C@@H]2O[C@H](COP(=O)([O-])OP(=O)([O-])O)[C@@H](OP(=O)([O-])OP(=O)([O-])[O-])[C@H]2O)c(=O)[nH]1
- phosphate [hydrogenphosphate]: CHEBI:43474; formula HO4P, charge -2; SMILES O=P([O-])([O-])O
- H(+) [hydron]: CHEBI:15378; formula H, charge 1; SMILES [H+]
Reaction SMILES (left to right): NC1=NC2=C(N=CN2[C@@H]2O[C@H](COP(=O)([O-])OP(=O)([O-])OP(=O)([O-])[O-])[C@@H](OP(=O)([O-])OP(=O)([O-])O)[C@H]2O)C(=O)N1.[H]O[H]>>NC1=NC2=C(N=CN2[C@@H]2O[C@H](COP(=O)([O-])OP(=O)([O-])O)[C@@H](OP(=O)([O-])OP(=O)([O-])[O-])[C@H]2O)C(=O)N1.O=P([O-])([O-])O.[H+]
Status: approved, chemically balanced.

Enzymes curated in Swiss-Prot (77 proteins, 77 organisms):
- Escherichia coli (strain K12): gppA (P25552; experimental; PMID:6130093, PMID:8394006)
- Aeromonas hydrophila subsp. hydrophila (strain ATCC 7966 / DSM 30187 / BCRC 13018 / CCUG 14551 / JCM 1027 / KCTC 2358 / NCIMB 9240 / NCTC 8049): gppA (A0KEG8; by sequence model)
- Aeromonas salmonicida (strain A449): gppA (A4STJ8; by sequence model)
- Aliivibrio fischeri (strain ATCC 700601 / ES114) (Vibrio fischeri): gppA (Q5E8U7; by sequence model)
- Aliivibrio fischeri (strain MJ11) (Vibrio fischeri): gppA (B5FF86; by sequence model)
- Citrobacter koseri (strain ATCC BAA-895 / CDC 4225-83 / SGSC4696): gppA (A8ACT2; by sequence model)
- Cronobacter sakazakii (strain ATCC BAA-894) (Enterobacter sakazakii): gppA (A7MQI3; by sequence model)
- Enterobacter sp. (strain 638): gppA (A4WG31; by sequence model)
- Erwinia tasmaniensis (strain DSM 17950 / CFBP 7177 / CIP 109463 / NCPPB 4357 / Et1/99): gppA (B2VG72; by sequence model)
- Escherichia coli (strain 55989 / EAEC): gppA (B7L8C0; by sequence model)
- Escherichia coli (strain ATCC 8739 / DSM 1576 / NBRC 3972 / NCIMB 8545 / WDCM 00012 / Crooks): gppA (B1IWC1; by sequence model)
- Escherichia coli (strain K12 / DH10B): gppA (B1X9Z3; by sequence model)
- Escherichia coli (strain K12 / MC4100 / BW2952): gppA (C4ZZ47; by sequence model)
- Escherichia coli (strain SE11): gppA (B6I4B5; by sequence model)
- Escherichia coli (strain SMS-3-5 / SECEC): gppA (B1LLV2; by sequence model)
- Escherichia coli (strain UTI89 / UPEC): gppA (Q1R4G0; by sequence model)
- Escherichia coli O127:H6 (strain E2348/69 / EPEC): gppA (B7UMN4; by sequence model)
- Escherichia coli O139:H28 (strain E24377A / ETEC): gppA (A7ZTY0; by sequence model)
- Escherichia coli O157:H7: gppA (Q8XAT5; by sequence model)
- Escherichia coli O157:H7 (strain EC4115 / EHEC): gppA (B5YY27; by sequence model)
- Escherichia coli O17:K52:H18 (strain UMN026 / ExPEC): gppA (B7NF84; by sequence model)
- Escherichia coli O1:K1 / APEC: gppA (A1AHU9; by sequence model)
- Escherichia coli O45:K1 (strain S88 / ExPEC): gppA (B7MGI9; by sequence model)
- Escherichia coli O6:H1 (strain CFT073 / ATCC 700928 / UPEC): gppA (Q8FBR0; by sequence model)
- Escherichia coli O7:K1 (strain IAI39 / ExPEC): gppA (B7NTG3; by sequence model)
- Escherichia coli O8 (strain IAI1): gppA (B7M5C6; by sequence model)
- Escherichia coli O81 (strain ED1a): gppA (B7N272; by sequence model)
- Escherichia coli O9:H4 (strain HS): gppA (A8A6N3; by sequence model)
- Escherichia fergusonii (strain ATCC 35469 / DSM 13698 / CCUG 18766 / IAM 14443 / JCM 21226 / LMG 7866 / NBRC 102419 / NCTC 12128 / CDC 0568-73): gppA (B7LU76; by sequence model)
- Klebsiella pneumoniae subsp. pneumoniae (strain ATCC 700721 / MGH 78578): gppA (A6TGG8; by sequence model)
- Klebsiella variicola (strain 342) (Klebsiella pneumoniae): gppA (B5XYZ0; by sequence model)
- Pectobacterium atrosepticum (strain SCRI 1043 / ATCC BAA-672) (Erwinia carotovora subsp. atroseptica): gppA (Q6CZD8; by sequence model)
- Pectobacterium carotovorum subsp. carotovorum (strain PC1): gppA (C6DHF6; by sequence model)
- Photobacterium profundum (strain SS9): gppA (Q6LLL4; by sequence model)
- Photorhabdus laumondii subsp. laumondii (strain DSM 15139 / CIP 105565 / TT01) (Photorhabdus luminescens subsp. laumondii): gppA (Q7MYL1; by sequence model)
- Proteus mirabilis (strain HI4320): gppA (B4F1V2; by sequence model)
- Pseudoalteromonas atlantica (strain T6c / ATCC BAA-1087): gppA (Q15N19; by sequence model)
- Pseudoalteromonas translucida (strain TAC 125): gppA (Q3IDD5; by sequence model)
- Salmonella agona (strain SL483): gppA (B5EZ39; by sequence model)
- Salmonella arizonae (strain ATCC BAA-731 / CDC346-86 / RSK2980): gppA (A9MJ30; by sequence model)
- Salmonella choleraesuis (strain SC-B67): gppA (Q57HT7; by sequence model)
- Salmonella dublin (strain CT_02021853): gppA (B5FN73; by sequence model)
- Salmonella enteritidis PT4 (strain P125109): gppA (B5QVH1; by sequence model)
- Salmonella gallinarum (strain 287/91 / NCTC 13346): gppA (B5RFS4; by sequence model)
- Salmonella heidelberg (strain SL476): gppA (B4TB12; by sequence model)
- Salmonella newport (strain SL254): gppA (B4SZ25; by sequence model)
- Salmonella paratyphi A (strain AKU_12601): gppA (B5BIS8; by sequence model)
- Salmonella paratyphi A (strain ATCC 9150 / SARB42): gppA (Q5PKK4; by sequence model)
- Salmonella paratyphi B (strain ATCC BAA-1250 / SPB7): gppA (A9MXF2; by sequence model)
- Salmonella paratyphi C (strain RKS4594): gppA (C0Q2V8; by sequence model)
- Salmonella schwarzengrund (strain CVM19633): gppA (B4TNT2; by sequence model)
- Salmonella typhi: gppA (P0A268; by sequence model)
- Salmonella typhimurium (strain LT2 / SGSC1412 / ATCC 700720): gppA (P0A267; by sequence model)
- Serratia proteamaculans (strain 568): gppA (A8G827; by sequence model)
- Shigella boydii serotype 18 (strain CDC 3083-94 / BS512): gppA (B2TU13; by sequence model)
- Shigella boydii serotype 4 (strain Sb227): gppA (Q31UK6; by sequence model)
- Shigella dysenteriae serotype 1 (strain Sd197): gppA (Q329V7; by sequence model)
- Shigella flexneri: gppA (Q83PI3; by sequence model)
- Shigella flexneri serotype 5b (strain 8401): gppA (Q0SYW9; by sequence model)
- Shigella sonnei (strain Ss046): gppA (Q3YVI5; by sequence model)
- Sodalis glossinidius (strain morsitans): gppA (Q2NQB1; by sequence model)
- Vibrio atlanticus (strain LGP32) (Vibrio splendidus (strain Mel32)): gppA (B7VMF0; by sequence model)
- Vibrio campbellii (strain ATCC BAA-1116): gppA (A7MXT2; by sequence model)
- Vibrio cholerae serotype O1 (strain ATCC 39315 / El Tor Inaba N16961): gppA (Q9KV53; by sequence model)
- Vibrio cholerae serotype O1 (strain ATCC 39541 / Classical Ogawa 395 / O395): gppA (A5F3R3; by sequence model)
- Vibrio cholerae serotype O1 (strain M66-2): gppA (C3LQR0; by sequence model)
- Vibrio parahaemolyticus serotype O3:K6 (strain RIMD 2210633): gppA (Q87KH4; by sequence model)
- Vibrio vulnificus (strain CMCP6): gppA (Q8DDN5; by sequence model)
- Vibrio vulnificus (strain YJ016): gppA (Q7MGP6; by sequence model)
- Yersinia enterocolitica serotype O:8 / biotype 1B (strain NCTC 13174 / 8081): gppA (A1JI66; by sequence model)
- Yersinia pestis: gppA (Q74R94; by sequence model)
- Yersinia pestis (strain Pestoides F): gppA (A4TRC9; by sequence model)
- Yersinia pestis bv. Antiqua (strain Angola): gppA (A9R8H6; by sequence model)
- Yersinia pseudotuberculosis serotype I (strain IP32953): gppA (Q66G20; by sequence model)
- Yersinia pseudotuberculosis serotype IB (strain PB1/+): gppA (B2K045; by sequence model)
- Yersinia pseudotuberculosis serotype O:1b (strain IP 31758): gppA (A7FD46; by sequence model)
- Yersinia pseudotuberculosis serotype O:3 (strain YPIII): gppA (B1JQ12; by sequence model)

Literature: PMID:6130093, PMID:12003927, PMID:10995231

Enzyme classification: EC 3.6.1.40, guanosine-5'-triphosphate,3'-diphosphate diphosphatase
Gene Ontology function: GO:0008894 guanosine-5'-triphosphate,3'-diphosphate diphosphatase activity
Cross-references: EcoCyc PPPGPPHYDRO-RXN; MetaCyc PPPGPPHYDRO-RXN; KEGG R03409
Rhea entry RHEA:13073.
